Text mining of the figure suggests these Homo sapiens genes: SNAI2, EPHB2, MAPK1, MAPK3, CXCL8, TNF, IL6, ITK, SLC22A3

Caption: Schematic of the source and functional role of lumican in the early course of ARDS. TNF-α is a proinflammatory cytokine that is produced in the early phase of ARDS and induces the production of lumican in lung fibroblasts. Lumican then modulates fibroblast-to-myofibroblast transition and epithelial-to-mesenchymal transition (EMT) via the ERK/Slug signaling pathway, resulting in early profibrotic responses in ARDS. ALI acute lung injury, ARDS acute respiratory distress syndrome, EMT epithelial-to-mesenchymal transition, IL interleukin, TNF-α tumour necrosis factor-alpha
Paper: Lumican is elevated in the lung in human and experimental acute respiratory distress syndrome and promotes early fibrotic responses to lung injury. Ke Wang, et al. J Transl Med. 2022;20:392. PMC9440861, F7
Pathway figure: Lumican is elevated in the lung in human and experimental acute respiratory distress syndrome and promotes early fibrotic responses to lung injury
